[methyl-Co(III) methoxylated-aromatic-compound-specific corrinoid protein]---tetrahydromethanopterin methyltransferase
EC 2.1.1.384
Class: Transferases > Transferring one-carbon groups > Methyltransferases
Systematic name: [methylated methoxylated-aromatic-compound-specific corrinoid protein]:tetrahydromethanopterin methyltransferase
Also called: mtoA (gene name)

## Reaction
a [methyl-Co(III) methoxylated-aromatic-compound-specific corrinoid protein] + tetrahydromethanopterin = N5-methyltetrahydromethanopterin + a [Co(I) methoxylated-aromatic-compound-specific corrinoid protein]

## Reactions in KEGG
Methyl-Co(III) corrinoid protein + 5,6,7,8-Tetrahydromethanopterin <=> 5-Methyl-5,6,7,8-tetrahydromethanopterin + Co(I) corrinoid protein (R12999)

## Substrates
[methyl-Co(III) methoxylated-aromatic-compound-specific corrinoid protein]; tetrahydromethanopterin

## Products
N5-methyltetrahydromethanopterin; [Co(I) methoxylated-aromatic-compound-specific corrinoid protein]

## Comment
The enzyme has been characterized from several archaeal species. In the methanogenic archaeon Methermicoccus shengliensis the enzyme participates in methanogenesis from methoxylated aromatic compounds, while in the non-methanogenic Archaeoglobus fulgidus it participates in methoxydotrophic growth. The enzyme catalyses the transfer of a methyl group bound to the cobalt cofactor of a dedicated corrinoid protein (MtoC) to tetrahydromethanopterin or tetrahydrosarcinapterin. cf. EC 2.1.1.385, [methyl-Co(III) methoxylated-aromatic-compound-specific corrinoid protein]---tetrahydrofolate methyltransferase.

## Orthologs
[methyl-Co(III) methoxylated-aromatic-compound-specific corrinoid protein]---tetrahydromethanopterin methyltransferase (mtoA, K25917)

## History
EC 2.1.1.384 created 2022

## References
Kurth JM et al. Methanogenic archaea use a bacteria-like methyltransferase system to demethoxylate aromatic compounds. ISME J 15:3549-3565 (2021) PMID:34145392
Welte CU et al. A novel methoxydotrophic metabolism discovered in the hyperthermophilic archaeon Archaeoglobus fulgidus. Environ Microbiol 23:4017-4033 (2021) PMID:33913565
